Kinetic measurements of one enzymatic reaction
Gallus gallus: aminopeptidase Ey (EC 3.4.11.20), ANPEP (O57579). Source: Substrate specificity of aminopeptidase Ey from hen's (Gallus domesticus) egg yolk (PMID 7684960).
  forward direction; tissue yolk; rate law Michaelis-Menten; pH 7.5, 37 °C; Km(Leu-Pro-Leu-Arg-PheNH2) 0.00058 ± 4e-05 M, kcat 0.1 s^-1

Reaction: H2O + Leu-Pro-Leu-Arg-PheNH2 <-> L-Leucine + Pro-Leu-Arg-PheNH2 (SABIO-RK)
MetaNetX Reaction: MNXR132203